Curated chemical-gene interactions, Comparative Toxicogenomics Database
Organism: organism not stated

The compound results in increased expression of protein modified form:
- BAD, BID, CASP3, CASP8, CASP9 (PMID 23406595)

The compound metabolite results in decreased activity of protein:
- ADA, ATIC (PMID 25575725)

The compound results in increased expression of mRNA:
- BAD, BAX (PMID 23406595)

The compound results in increased expression of protein:
- BAD, BAX (PMID 23406595)

The compound results in decreased expression of mRNA:
- BCL2 (PMID 23406595)

The compound results in decreased expression of protein:
- BCL2 (PMID 23406595)

The compound affects the activity of protein:
- DHFR (PMID 1793349)

The compound binds to protein:
- DHFR (PMID 7057425)

The compound results in decreased activity of protein:
- DHFR (PMID 1363493)

Interactions in context:
- ABCB1 protein results in increased transport of the compound (PMID 27377006)
- Resveratrol inhibits the reaction [ABCB1 protein results in increased transport of the compound] (PMID 27377006)
- ABCC2 protein results in increased transport of the compound (PMID 27377006)
- Resveratrol inhibits the reaction [ABCC2 protein results in increased transport of the compound] (PMID 27377006)
- FPGS protein results in increased metabolism of the compound (PMID 25013492)
- the compound inhibits the reaction [sepiapterin inhibits the reaction [2,4-diaminohypoxanthine inhibits the reaction [[Lipopolysaccharides co-treated with IFNG protein] results in increased abundance of Nitrites]]] (PMID 7756597)
- MTHFR protein results in increased metabolism of the compound (PMID 19391036)

Effects on cell and tissue processes:
- the compound results in increased apoptotic process, in Cerebral Cortex, Neurons (PMID 14980204)
- the compound results in increased cell cycle, in Cerebral Cortex, Neurons (PMID 14980204)
- the compound results in increased positive regulation of activated T cell autonomous cell death, in T-Lymphocytes (PMID 10878284)
- the compound results in increased positive regulation of apoptotic process, in Nasal Mucosa (PMID 23406595)
- the compound results in increased positive regulation of JNK cascade, in Nasal Mucosa (PMID 23406595)
- the compound results in increased positive regulation of p38MAPK cascade, in Nasal Mucosa (PMID 23406595)
- the compound results in decreased positive regulation of protein kinase B signaling, in Nasal Mucosa (PMID 23406595)

Compound: Methotrexate (MeSH D008727)
